PDCD6IP (programmed cell death 6 interacting protein)
Signalling relations curated in SPIKE. Organism: Homo sapiens.

- Interacts with: YES1 [PMID 15557335]; HLA-B (Y2H) [PMID 17145710]; CHMP4B (IP) [PMID 16189514]; PHLDA3 (Y2H) [PMID 17145710, 17353931]; ATN1 (IP) [PMID 16713569]; EGFR (IP) [PMID 15557335]; PTP4A3 (Y2H) [PMID 17145710]; FHL2 (IP) [PMID 16713569]; PTK2B (IP) [PMID 15557335]; IKBKE (Y2H) [PMID 17145710]; MAP1LC3B [PMID 20562859]; CHMP4C (IP) [PMID 16189514]; MCC (Y2H) [PMID 17145710]; CEP55 [PMID 17853893]; MAP1LC3A [PMID 20562859]; TFE3 (Y2H) [PMID 17145710]; SRC (IP) [PMID 15557335]; TUBG1 [PMID 17853893]; GRB2 (Y2H) [PMID 20936779]; RAMP3 (IP) [PMID 16169070]; SH3KBP1 (IP) [PMID 15557335]; SH3GL1 (IP) [PMID 16189514]; SH3GL2 (IP) [PMID 16713569]; SH3GL3 (IP) [PMID 16713569]; GSTK1 (Y2H) [PMID 17145710, 17353931]
- Interacts with: TNFRSF10D (Y2H) [PMID 17145710]; VPS4A [PMID 17853893]; PDCD6 (IP) [PMID 16189514]; RNF11 (IP) [PMID 15231748, 16189514]; PLXNA2 (Y2H) [PMID 17145710]; CHMP4A (IP) [PMID 16189514]; STK24 (Y2H) [PMID 17145710, 17353931]; CD2AP (IP) [PMID 17853893]